Reaction: NADH + H+ + O2 + 2-Hydroxyphenylacetate <-> NAD+ + H2O + Homogentisate (SABIO-RK)